D-ALANINE METABOLISM in Cricetulus griseus
Subsystem of iCHOv1, a genome-scale metabolic model of Cricetulus griseus. It holds 3 reactions and 3 genes.

- D-Alanine [cytosol] -> D-Alanine [peroxisome/glyoxysome]. D-Alanine transport to perixosome, no gene assigned. MetaNetX MNXR95702.
- D-Alanine + H2O + O2 -> Hydrogen peroxide + Ammonium + Pyruvate in the peroxisome/glyoxysome. D-Alanine Oxidase (x) (EC 1.4.3.19, 1.4.3.3), encoded by Dao. Rhea 22691, 22689; KEGG R05861; MetaNetX MNXR97134.
- H+ [cytosol] + Pyruvate [cytosol] <-> H+ [peroxisome/glyoxysome] + Pyruvate [peroxisome/glyoxysome]. Pyruvate peroxisomal transport via proton symport, encoded by Slc16a1 or Slc16a7. MetaNetX MNXR103385.